A KEGG ortholog group

## Diseases
- Early infantile epileptic encephalopathy (H00606)

## Functional classification
- KEGG Orthology (KO) > Brite Hierarchies > Protein families: signaling and cellular processes > Ion channels
- Ion channels > Voltage-gated cation channels > Potassium channel, voltage-gated (Kv)

This ortholog is potassium voltage-gated channel Shab-related subfamily B member 1.
KEGG ortholog K04885
Symbol: KCNB1, KV2.1

## Genes in model organisms
- Homo sapiens (human): KCNB1
- Mus musculus (house mouse): Kcnb1
- Drosophila melanogaster (fruit fly): Shab
- Rattus norvegicus (rat): Kcnb1
- Danio rerio (zebrafish): kcnb1

## Cross-references
- GO: 0005249
- TC: 1.A.1.2.1 1.A.1.2.11

## References
- Mederos Y Schnitzler M et al. Mutation of histidine 105 in the T1 domain of the potassium channel Kv2.1 disrupts heteromerization with Kv6.3 and Kv6.4. J Biol Chem 284:4695-704 (2009) doi:10.1074/jbc.M808786200
